A KEGG ortholog group

Pathways
* RNA degradation (map03018)

Diseases
* Pontocerebellar hypoplasia (H00897)

Functional classification
* KEGG Orthology (KO) > Brite Hierarchies > Protein families: genetic information processing > Messenger RNA biogenesis
* Messenger RNA biogenesis > Eukaryotic type > mRNA degradation factors > 3'-5' decay > Core exosome factors

The ortholog described above: exosome complex component RRP43
KEGG ortholog K12586
Symbol: RRP43, EXOSC8, OIP2

Genes in model organisms
* Homo sapiens (human): EXOSC8
* Mus musculus (house mouse): Exosc8
* Caenorhabditis elegans (nematode): exos-9
* Saccharomyces cerevisiae (budding yeast): RRP43
* Arabidopsis thaliana (thale cress): AT1G60080
* Rattus norvegicus (rat): Exosc8
* Danio rerio (zebrafish): exosc8
* Schizosaccharomyces pombe (fission yeast): rrp43
* Oryza sativa japonica (Japanese rice): 4350355

Cross-references
* COG: COG2123

References
* Wang HW et al. Architecture of the yeast Rrp44 exosome complex suggests routes of RNA recruitment for 3' end processing. Proc Natl Acad Sci U S A 104:16844-9 (2007) doi:10.1073/pnas.0705526104
* Anderson JR et al. Sequence-specific RNA binding mediated by the RNase PH domain of components of the exosome. RNA 12:1810-6 (2006) doi:10.1261/rna.144606
